RHEA:17945: (S)-limonene 6-monooxygenase

Enzyme classification: EC 1.14.14.51, (S)-limonene 6-monooxygenase
Equation: (4S)-limonene + reduced [NADPH--hemoprotein reductase] + O2 = (1S,5R)-carveol + oxidized [NADPH--hemoprotein reductase] + H2O + H(+)
Left side:
- (4S)-limonene: CHEBI:15383; formula C10H16, charge 0; SMILES C=C(C)[C@@H]1CC=C(C)CC1
- reduced [NADPH--hemoprotein reductase]: GENERIC:11964; reactive part FMNH2 (CHEBI:57618)
- O2 [dioxygen]: CHEBI:15379; formula O2, charge 0; SMILES O=O
Right side:
- (1S,5R)-carveol [(−)-trans-carveol]: CHEBI:15389; formula C10H16O, charge 0; SMILES C=C(C)[C@@H]1CC=C(C)[C@@H](O)C1
- oxidized [NADPH--hemoprotein reductase]: GENERIC:11965; reactive part FMN (CHEBI:58210)
- H2O [water]: CHEBI:15377; formula H2O, charge 0; SMILES O
- H(+) [hydron]: CHEBI:15378; formula H, charge 1; SMILES [H+]
Reaction SMILES (left to right): [H][C@@]1(C(=C)C)CC=C(C)CC1.CC1=C(C)C=C2C(=C1)NC1=C(NC(=O)NC1=O)N2C[C@H](O)[C@H](O)[C@H](O)COP(=O)([O-])[O-].O=O>>C=C(C)[C@@H]1CC=C(C)[C@@H](O)C1.CC1=C(C)C=C2C(=C1)/N=C1/C(=O)[N-]C(=O)N=C1N2C[C@H](O)[C@H](O)[C@H](O)COP(=O)([O-])[O-].[H]O[H].[H+]
Status: approved, chemically balanced.
Gene Ontology function: GO:0018675 (S)-limonene 6-monooxygenase activity
Cross-references: MetaCyc --LIMONENE-6-MONOOXYGENASE-RXN; KEGG R02468

Enzymes curated in Swiss-Prot (11 proteins, 7 organisms):
- Geobacillus stearothermophilus (Bacillus stearothermophilus): Limonene hydroxylase (O85057; experimental; PMID:10849845)
- Homo sapiens (Human): CYP2C9, Cytochrome P450 2C9 (P11712; experimental; PMID:11950794); CYP2C19, Cytochrome P450 2C19 (P33261; experimental; PMID:11950794)
- Mentha gracilis (Gingermint): CYP71D18, Cytochrome P450 71D18 (Q6WKZ1; experimental; PMID:11368174, PMID:14599518)
- Mentha spicata (Spearmint): CYP71D18, Cytochrome P450 71D18 (Q9XHE8; experimental; PMID:10415126, PMID:11368174)
- Origanum majorana (Sweet marjoram) (Majorana hortensis): CYP71D180, Cytochrome P450 71D180 (P0DO40; physiological direction left-to-right; experimental)
- Origanum vulgare (Wild marjoram): CYP71D178, Cytochrome P450 71D178 (P0DO35; physiological direction left-to-right; experimental); CYP71D180, Cytochrome P450 71D180 (P0DO39; physiological direction left-to-right; experimental); CYP71D181, Cytochrome P450 71D181 (P0DO41; physiological direction left-to-right; experimental)
- Thymus vulgaris (Thyme): CYP71D180, Cytochrome P450 71D180 (P0DO38; physiological direction left-to-right; experimental); CYP71D181, Cytochrome P450 71D181 (P0DO42; physiological direction left-to-right; experimental)

Literature: PMID:2297225, PMID:14599518, PMID:11368174
